Thiamine diphosphate biosynthesis in Brucella abortus (strain S19)

Class: Cofactor biosynthesis

Member: Thiazole synthase, gene thiG (BAbS19_I02030), UniProt B2S8J9, EC 2.8.1.10
  [ThiS sulfur-carrier protein]-C-terminal-Gly-aminoethanethioate + 2-iminoacetate + 1-deoxy-D-xylulose 5-phosphate = [ThiS sulfur-carrier protein]-C-terminal Gly-Gly + 2-[(2R,5Z)-2-carboxy-4-methylthiazol-5(2H)-ylidene]ethyl phosphate + 2 H2O + H(+) [RHEA:26297]
  Location: Cytoplasm
  Function: Catalyzes the rearrangement of 1-deoxy-D-xylulose 5-phosphate (DXP) to produce the thiazole phosphate moiety of thiamine. Sulfur is provided by the thiocarboxylate moiety of the carrier protein ThiS. In vitro, sulfur can be provided by H(2)S.
  Evidence for the pathway: by sequence model
